Pathway: Viral carcinogenesis - Homo sapiens (human)
KEGG pathway hsa05203
Organism: Homo sapiens (human) (Eukaryotes > Animals > Mammals > Primates)
Class: Human Diseases > Cancer: overview

There is a strong association between viruses and the development of human malignancies. We now know that at least six human viruses, Epstein-Barr virus (EBV), hepatitis B virus (HBV), hepatitis C virus (HCV), human papilloma virus (HPV), human T-cell lymphotropic virus (HTLV-1) and Kaposi's associated sarcoma virus (KSHV) contribute to 10-15% of the cancers worldwide. Via expression of many potent oncoproteins, these tumor viruses promote an aberrant cell-proliferation via modulating cellular cell-signaling pathways and escape from cellular defense system such as blocking apoptosis. Human tumor virus oncoproteins can also disrupt pathways that are necessary for the maintenance of the integrity of host cellular genome. Viruses that encode such activities can contribute to initiation as well as progression of human cancers.

[Interactions and regulation]
MDM2 inhibits TP53.
CREBBP/EP300 inhibits TP53.
PSMC1 inhibits RB1.

[Genes]
HDAC6 (10013): histone deacetylase 6 [K11407; EC 3.5.1.98]
HDAC5 (10014): histone deacetylase 5 [K11406; EC 3.5.1.98]
CDK2 (1017): cyclin dependent kinase 2 [K02206; EC 2.7.11.22]
CDK4 (1019): cyclin dependent kinase 4 [K02089; EC 2.7.11.22]
CDK6 (1021): cyclin dependent kinase 6 [K02091; EC 2.7.11.22]
CDKN1A (1026): cyclin dependent kinase inhibitor 1A [K06625]
CDKN1B (1027): cyclin dependent kinase inhibitor 1B [K06624]
102724334: histone H2B type F-S-like [K11252]
CDKN2A (1029): cyclin dependent kinase inhibitor 2A [K06621]
CDKN2B (1030): cyclin dependent kinase inhibitor 2B [K04685]
IRF9 (10379): interferon regulatory factor 9 [K04693]
CREB3 (10488): cAMP responsive element binding protein 3 [K09048]
YWHAQ (10971): tyrosine 3-monooxygenase/tryptophan 5-monooxygenase activation protein theta [K16197]
P3R3URF-PIK3R3 (110117499): P3R3URF-PIK3R3 readthrough [K02649]
GTF2A1L (11036): general transcription factor IIA subunit 1 like [K03122]
CHD4 (1108): chromodomain helicase DNA binding protein 4 [K11643; EC 5.6.2.-]
CHEK1 (1111): checkpoint kinase 1 [K02216; EC 2.7.11.1]
RBPJL (11317): recombination signal binding protein for immunoglobulin kappa J region like [K06053]
H2BK1 (114483833): H2B.K variant histone 1 [K11252]
H4C16 (121504): H4 histone 16 [K11254]
CCR3 (1232): C-C motif chemokine receptor 3 [K04178]
CCR4 (1233): C-C motif chemokine receptor 4 [K04179]
CCR5 (1234): C-C motif chemokine receptor 5 [K04180]
CCR8 (1237): C-C motif chemokine receptor 8 [K04183]
H2BC26 (128312): H2B clustered histone 26 [K11252]
CREB1 (1385): cAMP responsive element binding protein 1 [K05870]
ATF2 (1386): activating transcription factor 2 [K04450]
CREBBP (1387): CREB binding lysine acetyltransferase [K04498; EC 2.3.1.48]
ATF6B (1388): activating transcription factor 6 beta [K09049]
CREB3L4 (148327): cAMP responsive element binding protein 3 like 4 [K09048]
H2BW1 (158983): H2B.W histone 1 [K11252]
DDB1 (1642): damage specific DNA binding protein 1 [K10610]
DDX3X (1654): DEAD-box helicase 3 X-linked [K11594; EC 5.6.2.7]
DLG1 (1739): discs large MAGUK scaffold protein 1 [K12076]
EGR2 (1959): early growth response 2 [K12496]
EGR3 (1960): early growth response 3 [K12497]
EP300 (2033): EP300 lysine acetyltransferase [K04498; EC 2.3.1.48]
SNW1 (22938): SNW domain containing 1 [K06063]
UBR4 (23352): ubiquitin protein ligase E3 component n-recognin 4 [K10691; EC 2.3.2.27]
SCRIB (23513): scribble planar cell polarity protein [K16175]
ATP6V0D2 (245972): ATPase H+ transporting V0 subunit d2 [K02146]
H2BC1 (255626): H2B clustered histone 1 [K11252]
KAT2A (2648): lysine acetyltransferase 2A [K06062; EC 2.3.1.48]
SND1 (27044): staphylococcal nuclease and tudor domain containing 1 [K15979]
H2BW2 (286436): H2B.W histone 2 [K11252]
GRB2 (2885): growth factor receptor bound protein 2 [K04364]
MRPS18B (28973): mitochondrial ribosomal protein S18B [K16174]
GSN (2934): gelsolin [K05768]
GTF2A1 (2957): general transcription factor IIA subunit 1 [K03122]
GTF2A2 (2958): general transcription factor IIA subunit 2 [K03123]
GTF2B (2959): general transcription factor IIB [K03124]
GTF2E1 (2960): general transcription factor IIE subunit 1 [K03136]
GTF2E2 (2961): general transcription factor IIE subunit 2 [K03137]
GTF2H1 (2965): general transcription factor IIH subunit 1 [K03141]
GTF2H2 (2966): general transcription factor IIH subunit 2 [K03142]
GTF2H3 (2967): general transcription factor IIH subunit 3 [K03143]
GTF2H4 (2968): general transcription factor IIH subunit 4 [K03144]
H2BC5 (3017): H2B clustered histone 5 [K11252]
H2BC3 (3018): H2B clustered histone 3 [K11252]
HDAC1 (3065): histone deacetylase 1 [K06067; EC 3.5.1.98]
HDAC2 (3066): histone deacetylase 2 [K06067; EC 3.5.1.98]
HLA-A (3105): major histocompatibility complex, class I, A [K06751]
HLA-B (3106): major histocompatibility complex, class I, B [K06751]
HLA-C (3107): major histocompatibility complex, class I, C [K06751]
HLA-E (3133): major histocompatibility complex, class I, E [K06751]
HLA-F (3134): major histocompatibility complex, class I, F [K06751]
HLA-G (3135): major histocompatibility complex, class I, G [K06751]
HNRNPK (3190): heterogeneous nuclear ribonucleoprotein K [K12886]
HPN (3249): hepsin [K08665; EC 3.4.21.106]
HRAS (3265): HRas proto-oncogene, GTPase [K02833]
RBPJ (3516): recombination signal binding protein for immunoglobulin kappa J region [K06053]
IL6ST (3572): interleukin 6 cytokine family signal transducer [K05060]
IRF3 (3661): interferon regulatory factor 3 [K05411]
IRF7 (3665): interferon regulatory factor 7 [K09447]
JAK1 (3716): Janus kinase 1 [K11217; EC 2.7.10.2]
JAK3 (3718): Janus kinase 3 [K11218; EC 2.7.10.2]
JUN (3725): Jun proto-oncogene, AP-1 transcription factor subunit [K04448]
KRAS (3845): KRAS proto-oncogene, GTPase [K07827]
RHOA (387): ras homolog family member A [K04513]
TBPL2 (387332): TATA-box binding protein like 2 [K03120]
LTBR (4055): lymphotoxin beta receptor [K03159]
LYN (4067): LYN proto-oncogene, Src family tyrosine kinase [K05854; EC 2.7.10.2]
MDM2 (4193): MDM2 proto-oncogene [K06643; EC 2.3.2.27]
H2BC18 (440689): H2B clustered histone 18 [K11252]
ATF4 (468): activating transcription factor 4 [K04374]
NFKB1 (4790): nuclear factor kappa B subunit 1 [K02580]
NFKB2 (4791): nuclear factor kappa B subunit 2 [K04469]
NFKBIA (4792): NFKB inhibitor alpha [K04734]
NRAS (4893): NRAS proto-oncogene, GTPase [K07828]
HDAC7 (51564): histone deacetylase 7 [K11408; EC 3.5.1.98]
PIK3CA (5290): phosphatidylinositol-4,5-bisphosphate 3-kinase catalytic subunit alpha [K00922; EC 2.7.1.153]
PIK3CB (5291): phosphatidylinositol-4,5-bisphosphate 3-kinase catalytic subunit beta [K00922; EC 2.7.1.153]
PIK3CD (5293): phosphatidylinositol-4,5-bisphosphate 3-kinase catalytic subunit delta [K00922; EC 2.7.1.153]
PIK3R1 (5295): phosphoinositide-3-kinase regulatory subunit 1 [K02649]
PIK3R2 (5296): phosphoinositide-3-kinase regulatory subunit 2 [K02649]
PKM (5315): pyruvate kinase M1/2 [K00873; EC 2.7.1.40]
PMAIP1 (5366): phorbol-12-myristate-13-acetate-induced protein 1 [K10131]
H2BC12L (54145): H2B clustered histone 12 like [K11252]
POLB (5423): DNA polymerase beta [K02330; EC 2.7.7.7, 4.2.99.-]
H4C15 (554313): H4 clustered histone 15 [K11254]
PRKACA (5566): protein kinase cAMP-activated catalytic subunit alpha [K04345; EC 2.7.11.11]
PRKACB (5567): protein kinase cAMP-activated catalytic subunit beta [K04345; EC 2.7.11.11]
PRKACG (5568): protein kinase cAMP-activated catalytic subunit gamma [K04345; EC 2.7.11.11]
VAC14 (55697): VAC14 component of PIKFYVE complex [K15305]
HDAC8 (55869): histone deacetylase 8 [K11405; EC 3.5.1.98]
MAPK1 (5594): mitogen-activated protein kinase 1 [K04371; EC 2.7.11.24]
MAPK3 (5595): mitogen-activated protein kinase 3 [K04371; EC 2.7.11.24]
EIF2AK2 (5610): eukaryotic translation initiation factor 2 alpha kinase 2 [K16195; EC 2.7.11.1]
PSMC1 (5700): proteasome 26S subunit, ATPase 1 [K03062]
BAD (572): BCL2 associated agonist of cell death [K02158]
BAK1 (578): BCL2 antagonist/killer 1 [K14021]
BAX (581): BCL2 associated X, apoptosis regulator [K02159]
PXN (5829): paxillin [K05760]
RAC1 (5879): Rac family small GTPase 1 [K04392]
RANBP1 (5902): RAN binding protein 1 [K15306]
RASA2 (5922): RAS p21 protein activator 2 [K08053]
RB1 (5925): RB transcriptional corepressor 1 [K06618]
RBL1 (5933): RB transcriptional corepressor like 1 [K04681]
RBL2 (5934): RB transcriptional corepressor like 2 [K16332]
CCND1 (595): cyclin D1 [K04503]
REL (5966): REL proto-oncogene, NF-kB subunit [K09254]
RELA (5970): RELA proto-oncogene, NF-kB subunit [K04735]
CREB3L2 (64764): cAMP responsive element binding protein 3 like 2 [K09048]
SKP2 (6502): S-phase kinase associated protein 2 [K03875]
SP100 (6672): SP100 nuclear antigen [K15413]
SRC (6714): SRC proto-oncogene, non-receptor tyrosine kinase [K05704; EC 2.7.10.2]
SRF (6722): serum response factor [K04378]
STAT3 (6774): signal transducer and activator of transcription 3 [K04692]
STAT5A (6776): signal transducer and activator of transcription 5A [K11223]
STAT5B (6777): signal transducer and activator of transcription 5B [K11224]
SYK (6850): spleen associated tyrosine kinase [K05855; EC 2.7.10.2]
TBP (6908): TATA-box binding protein [K03120]
TP53 (7157): tumor protein p53 [K04451]
C3 (718): complement C3 [K03990]
TRAF1 (7185): TNF receptor associated factor 1 [K03172]
TRAF2 (7186): TNF receptor associated factor 2 [K03173; EC 2.3.2.27]
TRAF3 (7187): TNF receptor associated factor 3 [K03174]
TRAF5 (7188): TNF receptor associated factor 5 [K09849]
GTF2H2C (728340): GTF2H2 family member C [K03142]
GTF2H2C_2 (730394): GTF2H2 family member C, copy 2 [K03142]
UBE3A (7337): ubiquitin protein ligase E3A [K10587; EC 2.3.2.26]
VDAC3 (7419): voltage dependent anion channel 3 [K15041]
YWHAB (7529): tyrosine 3-monooxygenase/tryptophan 5-monooxygenase activation protein beta [K16197]
YWHAE (7531): tyrosine 3-monooxygenase/tryptophan 5-monooxygenase activation protein epsilon [K06630]
YWHAG (7532): tyrosine 3-monooxygenase/tryptophan 5-monooxygenase activation protein gamma [K16198]
YWHAH (7533): tyrosine 3-monooxygenase/tryptophan 5-monooxygenase activation protein eta [K16198]
YWHAZ (7534): tyrosine 3-monooxygenase/tryptophan 5-monooxygenase activation protein zeta [K16197]
USP7 (7874): ubiquitin specific peptidase 7 [K11838; EC 3.4.19.12]
HDAC11 (79885): histone deacetylase 11 [K11418; EC 3.5.1.98]
ACTN4 (81): actinin alpha 4 [K05699]
H4C9 (8294): H4 clustered histone 9 [K11254]
H2BC8 (8339): H2B clustered histone 8 [K11252]
H2BC13 (8340): H2B clustered histone 13 [K11252]
H2BC15 (8341): H2B clustered histone 15 [K11252]
H2BC14 (8342): H2B clustered histone 14 [K11252]
H2BC7 (8343): H2B clustered histone 7 [K11252]
H2BC6 (8344): H2B clustered histone 6 [K11252]
H2BC9 (8345): H2B clustered histone 9 [K11252]
H2BC10 (8346): H2B clustered histone 10 [K11252]
H2BC4 (8347): H2B clustered histone 4 [K11252]
H2BC17 (8348): H2B clustered histone 17 [K11252]
H2BC21 (8349): H2B clustered histone 21 [K11252]
H4C1 (8359): H4 clustered histone 1 [K11254]
CASP3 (836): caspase 3 [K02187; EC 3.4.22.56]
H4C4 (8360): H4 clustered histone 4 [K11254]
H4C6 (8361): H4 clustered histone 6 [K11254]
H4C12 (8362): H4 clustered histone 12 [K11254]
H4C11 (8363): H4 clustered histone 11 [K11254]
H4C3 (8364): H4 clustered histone 3 [K11254]
H4C8 (8365): H4 clustered histone 8 [K11254]
H4C2 (8366): H4 clustered histone 2 [K11254]
H4C5 (8367): H4 clustered histone 5 [K11254]
H4C13 (8368): H4 clustered histone 13 [K11254]
H4C7 (8369): H4 clustered histone 7 [K11254]
H4C14 (8370): H4 clustered histone 14 [K11254]
MAD1L1 (8379): mitotic arrest deficient 1 like 1 [K06679]
HDAC10 (83933): histone deacetylase 10 [K18671; EC 3.5.1.98]
CASP8 (841): caspase 8 [K04398; EC 3.4.22.61]
CREB3L3 (84699): cAMP responsive element binding protein 3 like 3 [K09048]
PIK3R3 (8503): phosphoinositide-3-kinase regulatory subunit 3 [K02649]
IKBKG (8517): inhibitor of nuclear factor kappa B kinase regulatory subunit gamma [K07210]
H2BC12 (85236): H2B clustered histone 12 [K11252]
SCIN (85477): scinderin [K05768]
ACTN1 (87): actinin alpha 1 [K05699]
TRADD (8717): TNFRSF1A associated via death domain [K03171]
HDAC3 (8841): histone deacetylase 3 [K11404; EC 3.5.1.98]
KAT2B (8850): lysine acetyltransferase 2B [K06062; EC 2.3.1.48]
CCNA2 (890): cyclin A2 [K06627]
CCNA1 (8900): cyclin A1 [K06627]
CCND2 (894): cyclin D2 [K10151]
CCND3 (896): cyclin D3 [K10152]
H2BC11 (8970): H2B clustered histone 11 [K11252]
CCNE1 (898): cyclin E1 [K06626]
DNAJA3 (9093): DnaJ heat shock protein family (Hsp40) member A3 [K09504]
CREB3L1 (90993): cAMP responsive element binding protein 3 like 1 [K09048]
ATP6V0D1 (9114): ATPase H+ transporting V0 subunit d1 [K02146]
CCNE2 (9134): cyclin E2 [K06626]
MAPKAPK2 (9261): MAPK activated protein kinase 2 [K04443; EC 2.7.11.1]
TBPL1 (9519): TATA-box binding protein like 1 [K03120]
CREB5 (9586): cAMP responsive element binding protein 5 [K09047]
HDAC9 (9734): histone deacetylase 9 [K11409; EC 3.5.1.98]
HDAC4 (9759): histone deacetylase 4 [K11406; EC 3.5.1.98]
CDK1 (983): cyclin dependent kinase 1 [K02087; EC 2.7.11.22, 2.7.11.23]
CDC20 (991): cell division cycle 20 [K03363]
CDC42 (998): cell division cycle 42 [K04393]

[Related pathways]
Basal transcription factors; PPAR signaling pathway; MAPK signaling pathway; Chemokine signaling pathway; NF-kappa B signaling pathway; Cell cycle; p53 signaling pathway; Lysosome; PI3K-Akt signaling pathway; Apoptosis; JAK-STAT signaling pathway; B cell receptor signaling pathway; Regulation of actin cytoskeleton; Hepatitis C; Hepatitis B; Human papillomavirus infection; Human T-cell leukemia virus 1 infection; Kaposi sarcoma-associated herpesvirus infection; Epstein-Barr virus infection

[References]
McLaughlin-Drubin ME and Munger K. Viruses associated with human cancer. Biochim Biophys Acta 1782:127-50 (2008) doi:10.1016/j.bbadis.2007.12.005
Moore PS and Chang Y. Why do viruses cause cancer? Highlights of the first century of human tumour virology. Nat Rev Cancer 10:878-89 (2010) doi:10.1038/nrc2961
Kalland KH et al. Tumour virology--history, status and future challenges. APMIS 117:382-99 (2009) doi:10.1111/j.1600-0463.2009.02452.x
Boccardo E and Villa LL. Viral origins of human cancer. Curr Med Chem 14:2526-39 (2007) doi:10.2174/092986707782023316
Saha A et al. Tumor viruses and cancer biology: Modulating signaling pathways for therapeutic intervention. Cancer Biol Ther 10:961-78 (2010) doi:10.4161/cbt.10.10.13923
Zheng ZM. Viral oncogenes, noncoding RNAs, and RNA splicing in human tumor viruses. Int J Biol Sci 6:730-55 (2010) doi:10.7150/ijbs.6.730
Martin D and Gutkind JS. Human tumor-associated viruses and new insights into the molecular mechanisms of cancer. Oncogene 27 Suppl 2:S31-42 (2008) doi:10.1038/onc.2009.351
Zhang X et al. Effects of hepatitis B virus X protein on the development of liver cancer. J Lab Clin Med 147:58-66 (2006) doi:10.1016/j.lab.2005.10.003
Panteva M et al. Hepatitis viruses and the MAPK pathway: is this a survival strategy? Virus Res 92:131-40 (2003) doi:10.1016/S0168-1702(02)00356-8
Ng SA and Lee C. Hepatitis B virus X gene and hepatocarcinogenesis. J Gastroenterol 46:974-90 (2011) doi:10.1007/s00535-011-0415-9
Nishida N and Goel A. Genetic and epigenetic signatures in human hepatocellular carcinoma: a systematic review. Curr Genomics 12:130-7 (2011) doi:10.2174/138920211795564359
Benhenda S et al. Hepatitis B virus X protein molecular functions and its role in virus life cycle and pathogenesis. Adv Cancer Res 103:75-109 (2009) doi:10.1016/S0065-230X(09)03004-8
Tan A et al. Viral hepatocarcinogenesis: from infection to cancer. Liver Int 28:175-88 (2008) doi:10.1111/j.1478-3231.2007.01652.x
Klein NP and Schneider RJ. Activation of Src family kinases by hepatitis B virus HBx protein and coupled signaling to Ras. Mol Cell Biol 17:6427-36 (1997) PMID:9343405
Ding Q et al. Erk associates with and primes GSK-3beta for its inactivation resulting in upregulation of beta-catenin. Mol Cell 19:159-70 (2005) doi:10.1016/j.molcel.2005.06.009
Benhenda S et al. Liver cell transformation in chronic HBV infection. Viruses 1:630-46 (2009) doi:10.3390/v1030630
Diao J et al. X protein of hepatitis B virus inhibits Fas-mediated apoptosis and is associated with up-regulation of the SAPK/JNK pathway. J Biol Chem 276:8328-40 (2001) doi:10.1074/jbc.M006026200
Arbuthnot P et al. Putative role of hepatitis B virus X protein in hepatocarcinogenesis: effects on apoptosis, DNA repair, mitogen-activated protein kinase and JAK/STAT pathways. J Gastroenterol Hepatol 15:357-68 (2000) doi:10.1046/j.1440-1746.2000.02069.x
Gottlob K et al. The hepatitis B virus HBx protein inhibits caspase 3 activity. J Biol Chem 273:33347-53 (1998) PMID:9837909
Zhang JL et al. Human hepatitis B virus X protein promotes cell proliferation and inhibits cell apoptosis through interacting with a serine protease Hepsin. Arch Virol 150:721-41 (2005) doi:10.1007/s00705-004-0446-0
Cooray S. The pivotal role of phosphatidylinositol 3-kinase-Akt signal transduction in virus survival. J Gen Virol 85:1065-76 (2004) doi:10.1099/vir.0.19771-0
Mukherji A et al. HBx-dependent cell cycle deregulation involves interaction with cyclin E/A-cdk2 complex and destabilization of p27Kip1. Biochem J 401:247-56 (2007) doi:10.1042/BJ20061091
Yoo YG and Lee MO. Hepatitis B virus X protein induces expression of Fas ligand gene through enhancing transcriptional activity of early growth response factor. J Biol Chem 279:36242-9 (2004) doi:10.1074/jbc.M401290200
Waris G et al. Mitochondrially associated hepatitis B virus X protein constitutively activates transcription factors STAT-3 and NF-kappa B via oxidative stress. Mol Cell Biol 21:7721-30 (2001) doi:10.1128/MCB.21.22.7721-7730.2001
Kasprzak A and Adamek A. Role of hepatitis C virus proteins (C, NS3, NS5A) in hepatic oncogenesis. Hepatol Res 38:1-26 (2008) doi:10.1111/j.1872-034X.2007.00261.x
You LR et al. Hepatitis C virus core protein enhances NF-kappaB signal pathway triggering by lymphotoxin-beta receptor ligand and tumor necrosis factor alpha. J Virol 73:1672-81 (1999) PMID:9882379
Sato Y et al. Hepatitis C virus core protein promotes proliferation of human hepatoma cells through enhancement of transforming growth factor alpha expression via activation of nuclear factor-kappaB. Gut 55:1801-8 (2006) doi:10.1136/gut.2005.070417
Watashi K et al. Modulation of retinoid signaling by a cytoplasmic viral protein via sequestration of Sp110b, a potent transcriptional corepressor of retinoic acid receptor, from the nucleus. Mol Cell Biol 23:7498-509 (2003) doi:10.1128/MCB.23.21.7498-7509.2003
Hsieh TY et al. Hepatitis C virus core protein interacts with heterogeneous nuclear ribonucleoprotein K. J Biol Chem 273:17651-9 (1998) PMID:9651361
Wang F et al. Complex formation between hepatitis C virus core protein and p21Waf1/Cip1/Sdi1. Biochem Biophys Res Commun 273:479-84 (2000) doi:10.1006/bbrc.2000.2970
You LR et al. Hepatitis C virus core protein interacts with cellular putative RNA helicase. J Virol 73:2841-53 (1999) doi:10.1128/JVI.73.4.2841-2853.1999
Aoki H et al. Hepatitis C virus core protein interacts with 14-3-3 protein and activates the kinase Raf-1. J Virol 74:1736-41 (2000) doi:10.1128/JVI.74.4.1736-1741.2000
Yan XB et al. Mapping of the interacting domains of hepatitis C virus core protein and the double-stranded RNA-activated protein kinase PKR. Virus Res 125:79-87 (2007) doi:10.1016/j.virusres.2006.12.010
Borowski P et al. Nonstructural protein 3 of hepatitis C virus blocks the distribution of the free catalytic subunit of cyclic AMP-dependent protein kinase. J Virol 71:2838-43 (1997) PMID:9060639
Borowski P et al. Identification and characterization of a histone binding site of the non-structural protein 3 of hepatitis C virus. J Clin Virol 13:61-9 (1999) doi:10.1016/S1386-6532(99)00007-4
Lan KH et al. HCV NS5A interacts with p53 and inhibits p53-mediated apoptosis. Oncogene 21:4801-11 (2002) doi:10.1038/sj.onc.1205589
Chung YL et al. Hepatitis C virus NS5A as a potential viral Bcl-2 homologue interacts with Bax and inhibits apoptosis in hepatocellular carcinoma. Int J Cancer 107:65-73 (2003) doi:10.1002/ijc.11303
Gale M Jr et al. Antiapoptotic and oncogenic potentials of hepatitis C virus are linked to interferon resistance by viral repression of the PKR protein kinase. J Virol 73:6506-16 (1999) doi:10.1128/JVI.73.8.6506-6516.1999
He Y et al. Subversion of cell signaling pathways by hepatitis C virus nonstructural 5A protein via interaction with Grb2 and P85 phosphatidylinositol 3-kinase. J Virol 76:9207-17 (2002) doi:10.1128/JVI.76.18.9207-9217.2002
Street A et al. Hepatitis C virus NS5A-mediated activation of phosphoinositide 3-kinase results in stabilization of cellular beta-catenin and stimulation of beta-catenin-responsive transcription. J Virol 79:5006-16 (2005) doi:10.1128/JVI.79.8.5006-5016.2005
Majumder M et al. Hepatitis C virus NS5A protein impairs TNF-mediated hepatic apoptosis, but not by an anti-FAS antibody, in transgenic mice. Virology 294:94-105 (2002) doi:10.1006/viro.2001.1309
Arima N et al. Modulation of cell growth by the hepatitis C virus nonstructural protein NS5A. J Biol Chem 276:12675-84 (2001) doi:10.1074/jbc.M008329200
He Y et al. HCV NS5A: A Multifunctional Regulator of Cellular Pathways and Virus Replication Hepatitis C Viruses: Genomes and Molecular Biology (2006)
Qadri I et al. Hepatitis C virus NS5A protein binds TBP and p53, inhibiting their DNA binding and p53 interactions with TBP and ERCC3. Biochim Biophys Acta 1592:193-204 (2002) doi:10.1016/S0167-4889(02)00315-4
Spender LC and Inman GJ. Inhibition of germinal centre apoptotic programmes by epstein-barr virus. Adv Hematol 2011:829525 (2011) doi:10.1155/2011/829525
Klein G et al. Interaction of Epstein-Barr virus (EBV) with human B-lymphocytes. Biochem Biophys Res Commun 396:67-73 (2010) doi:10.1016/j.bbrc.2010.02.146
Saha A and Robertson ES. Epstein-Barr virus-associated B-cell lymphomas: pathogenesis and clinical outcomes. Clin Cancer Res 17:3056-63 (2011) doi:10.1158/1078-0432.CCR-10-2578
Young LS and Rickinson AB. Epstein-Barr virus: 40 years on. Nat Rev Cancer 4:757-68 (2004) doi:10.1038/nrc1452
Holowaty MN et al. Protein interaction domains of the ubiquitin-specific protease, USP7/HAUSP. J Biol Chem 278:47753-61 (2003) doi:10.1074/jbc.M307200200
Harada S et al. Epstein-Barr virus nuclear protein 2 has at least two N-terminal domains that mediate self-association. J Virol 75:2482-7 (2001) doi:10.1128/JVI.75.5.2482-2487.2001
Peng CW et al. Four EBNA2 domains are important for EBNALP coactivation. J Virol 78:11439-42 (2004) doi:10.1128/JVI.78.20.11439-11442.2004
Peng R et al. The Epstein-Barr virus EBNA-LP protein preferentially coactivates EBNA2-mediated stimulation of latent membrane proteins expressed from the viral divergent promoter. J Virol 79:4492-505 (2005) doi:10.1128/JVI.79.7.4492-4505.2005
Saha A et al. EBNA3C attenuates the function of p53 through interaction with inhibitor of growth family proteins 4 and 5. J Virol 85:2079-88 (2011) doi:10.1128/JVI.02279-10
Saha A et al. Epstein-Barr virus nuclear antigen 3C facilitates G1-S transition by stabilizing and enhancing the function of cyclin D1. PLoS Pathog 7:e1001275 (2011) doi:10.1371/journal.ppat.1001275
Knight JS et al. A cyclin-binding motif within the amino-terminal homology domain of EBNA3C binds cyclin A and modulates cyclin A-dependent kinase activity in Epstein-Barr virus-infected cells. J Virol 78:12857-67 (2004) doi:10.1128/JVI.78.23.12857-12867.2004
Knight JS and Robertson ES. Epstein-Barr virus nuclear antigen 3C regulates cyclin A/p27 complexes and enhances cyclin A-dependent kinase activity. J Virol 78:1981-91 (2004) doi:10.1128/JVI.78.4.1981-1991.2004
Knight JS et al. Epstein-Barr virus latent antigen 3C can mediate the degradation of the retinoblastoma protein through an SCF cellular ubiquitin ligase. Proc Natl Acad Sci U S A 102:18562-6 (2005) doi:10.1073/pnas.0503886102
Kashuba E et al. EBV-encoded EBNA-6 binds and targets MRS18-2 to the nucleus, resulting in the disruption of pRb-E2F1 complexes. Proc Natl Acad Sci U S A 105:5489-94 (2008) doi:10.1073/pnas.0801053105
Young LS et al. The expression and function of Epstein-Barr virus encoded latent genes. Mol Pathol 53:238-47 (2000) doi:10.1136/mp.53.5.238
Kuppers R. The biology of Hodgkin's lymphoma. Nat Rev Cancer 9:15-27 (2009) doi:10.1038/nrc2542
Pattle SB and Farrell PJ. The role of Epstein-Barr virus in cancer. Expert Opin Biol Ther 6:1193-205 (2006) doi:10.1517/14712598.6.11.1193
Thorley-Lawson DA. Epstein-Barr virus: exploiting the immune system. Nat Rev Immunol 1:75-82 (2001) doi:10.1038/35095584
Eliopoulos AG and Young LS. LMP1 structure and signal transduction. Semin Cancer Biol 11:435-44 (2001) doi:10.1006/scbi.2001.0410
Dell G and Gaston K. Human papillomaviruses and their role in cervical cancer. Cell Mol Life Sci 58:1923-42 (2001) doi:10.1007/PL00000827
zur Hausen H. Papillomaviruses causing cancer: evasion from host-cell control in early events in carcinogenesis. J Natl Cancer Inst 92:690-8 (2000) doi:10.1093/jnci/92.9.690
Yugawa T and Kiyono T. Molecular mechanisms of cervical carcinogenesis by high-risk human papillomaviruses: novel functions of E6 and E7 oncoproteins. Rev Med Virol 19:97-113 (2009) doi:10.1002/rmv.605
Narisawa-Saito M and Kiyono T. Basic mechanisms of high-risk human papillomavirus-induced carcinogenesis: roles of E6 and E7 proteins. Cancer Sci 98:1505-11 (2007) doi:10.1111/j.1349-7006.2007.00546.x
Motoyama S et al. The role of human papilloma virus in the molecular biology of cervical carcinogenesis. Kobe J Med Sci 50:9-19 (2004)
Moody CA and Laimins LA. Human papillomavirus oncoproteins: pathways to transformation. Nat Rev Cancer 10:550-60 (2010) doi:10.1038/nrc2886
McCance DJ. Human papillomaviruses and cell signaling. Sci STKE 2005:pe29 (2005) doi:10.1126/stke.2882005pe29
Wade R et al. Transformation by bovine papillomavirus type 1 E6 requires paxillin. J Virol 82:5962-6 (2008) doi:10.1128/JVI.02747-07
Berezutskaya E and Bagchi S. The human papillomavirus E7 oncoprotein functionally interacts with the S4 subunit of the 26 S proteasome. J Biol Chem 272:30135-40 (1997) PMID:9374493
Zhang B et al. The E7 proteins of low- and high-risk human papillomaviruses share the ability to target the pRB family member p130 for degradation. Proc Natl Acad Sci U S A 103:437-42 (2006) doi:10.1073/pnas.0510012103
He W et al. Direct activation of cyclin-dependent kinase 2 by human papillomavirus E7. J Virol 77:10566-74 (2003) doi:10.1128/JVI.77.19.10566-10574.2003
Massimi P et al. Human papillomavirus type 16 E7 binds to the conserved carboxy-terminal region of the TATA box binding protein and this contributes to E7 transforming activity. J Gen Virol 78 ( Pt 10):2607-13 (1997) PMID:9349482
Antinore MJ et al. The human papillomavirus type 16 E7 gene product interacts with and trans-activates the AP1 family of transcription factors. EMBO J 15:1950-60 (1996) PMID:8617242
Zwerschke W et al. Modulation of type M2 pyruvate kinase activity by the human papillomavirus type 16 E7 oncoprotein. Proc Natl Acad Sci U S A 96:1291-6 (1999) PMID:9990017
Matsuoka M and Jeang KT. Human T-cell leukaemia virus type 1 (HTLV-1) infectivity and cellular transformation. Nat Rev Cancer 7:270-80 (2007) doi:10.1038/nrc2111
Azran I et al. Role of Tax protein in human T-cell leukemia virus type-I leukemogenicity. Retrovirology 1:20 (2004) doi:10.1186/1742-4690-1-20
Matsuoka M. Human T-cell leukemia virus type I and adult T-cell leukemia. Oncogene 22:5131-40 (2003) doi:10.1038/sj.onc.1206551
Yoshida M. Multiple viral strategies of HTLV-1 for dysregulation of cell growth control. Annu Rev Immunol 19:475-96 (2001) doi:10.1146/annurev.immunol.19.1.475
Boxus M et al. The HTLV-1 Tax interactome. Retrovirology 5:76 (2008) doi:10.1186/1742-4690-5-76
Caron C et al. Functional and biochemical interaction of the HTLV-I Tax1 transactivator with TBP. EMBO J 12:4269-78 (1993) PMID:8223437
Clemens KE et al. Interaction of the human T-cell lymphotropic virus type 1 tax transactivator with transcription factor IIA. Mol Cell Biol 16:4656-64 (1996) PMID:8756622
Harhaj EW and Harhaj NS. Mechanisms of persistent NF-kappaB activation by HTLV-I tax. IUBMB Life 57:83-91 (2005) doi:10.1080/15216540500078715
Qu Z and Xiao G. Human T-cell lymphotropic virus: a model of NF-kappaB-associated tumorigenesis. Viruses 3:714-49 (2011) doi:10.3390/v3060714
Kashanchi F and Brady JN. Transcriptional and post-transcriptional gene regulation of HTLV-1. Oncogene 24:5938-51 (2005) doi:10.1038/sj.onc.1208973
Wu K et al. Protein profile of tax-associated complexes. J Biol Chem 279:495-508 (2004) doi:10.1074/jbc.M310069200
Grassmann R et al. Molecular mechanisms of cellular transformation by HTLV-1 Tax. Oncogene 24:5976-85 (2005) doi:10.1038/sj.onc.1208978
Tabakin-Fix Y et al. Functional inactivation of p53 by human T-cell leukemia virus type 1 Tax protein: mechanisms and clinical implications. Carcinogenesis 27:673-81 (2006) doi:10.1093/carcin/bgi274
Rezaee SA et al. Kaposi's sarcoma-associated herpesvirus immune modulation: an overview. J Gen Virol 87:1781-804 (2006) doi:10.1099/vir.0.81919-0
Coscoy L. Immune evasion by Kaposi's sarcoma-associated herpesvirus. Nat Rev Immunol 7:391-401 (2007) doi:10.1038/nri2076
Cai Q et al. Molecular biology of Kaposi's sarcoma-associated herpesvirus and related oncogenesis. Adv Virus Res 78:87-142 (2010) doi:10.1016/B978-0-12-385032-4.00003-3
Jarviluoma A and Ojala PM. Cell signaling pathways engaged by KSHV. Biochim Biophys Acta 1766:140-58 (2006) doi:10.1016/j.bbcan.2006.05.001
Liang C et al. Immune evasion in Kaposi's sarcoma-associated herpes virus associated oncogenesis. Semin Cancer Biol 18:423-36 (2008) doi:10.1016/j.semcancer.2008.09.003
Lee HR et al. Viral interferon regulatory factors. J Interferon Cytokine Res 29:621-7 (2009) doi:10.1089/jir.2009.0067
Jacobs SR and Damania B. The Viral Interferon Regulatory Factors of KSHV: Immunosuppressors or Oncogenes? Front Immunol 2:19 (2011) doi:10.3389/fimmu.2011.00019
Wen KW and Damania B. Kaposi sarcoma-associated herpesvirus (KSHV): molecular biology and oncogenesis. Cancer Lett 289:140-50 (2010) doi:10.1016/j.canlet.2009.07.004
Wang HW and Boshoff C. Linking Kaposi virus to cancer-associated cytokines. Trends Mol Med 11:309-12 (2005) doi:10.1016/j.molmed.2005.06.002
McCormick C and Ganem D. The kaposin B protein of KSHV activates the p38/MK2 pathway and stabilizes cytokine mRNAs. Science 307:739-41 (2005) doi:10.1126/science.1105779
Verma SC and Robertson ES. Molecular biology and pathogenesis of Kaposi sarcoma-associated herpesvirus. FEMS Microbiol Lett 222:155-63 (2003) doi:10.1016/S0378-1097(03)00261-1
Schulz TF and Moore PS. Kaposi's sarcoma-associated herpesvirus: a new human tumor virus, but how? Trends Microbiol 7:196-200 (1999) doi:10.1016/S0966-842X(99)01495-X
Schulz TF. Kaposi's sarcoma-associated herpesvirus (human herpesvirus 8): epidemiology and pathogenesis. J Antimicrob Chemother 45 Suppl T3:15-27 (2000) doi:10.1093/jac/45.suppl_4.15
Moore PS and Chang Y. Antiviral activity of tumor-suppressor pathways: clues from molecular piracy by KSHV. Trends Genet 14:144-50 (1998) PMID:9594662
Pietrek M et al. Role of the Kaposi's sarcoma-associated herpesvirus K15 SH3 binding site in inflammatory signaling and B-cell activation. J Virol 84:8231-40 (2010) doi:10.1128/JVI.01696-09
Bagneris C et al. Crystal structure of a KSHV-SOX-DNA complex: insights into the molecular mechanisms underlying DNase activity and host shutoff. Nucleic Acids Res 39:5744-56 (2011) doi:10.1093/nar/gkr111
Glaunsinger B et al. The exonuclease and host shutoff functions of the SOX protein of Kaposi's sarcoma-associated herpesvirus are genetically separable. J Virol 79:7396-401 (2005) doi:10.1128/JVI.79.12.7396-7401.2005
